perfluorobutanesulfonic acid
Mus musculus, Comparative Toxicogenomics Database, MeSH C539348

Perfluorobutanesulfonic acid results in increased expression of mRNA:
- Acox1, Cyp1a1, Cyp2b10, Cyp3a11, Cyp7a1, Mogat1, Pdk4 (PMID 32534104)
- Acaca, Cebpa, Fabp4, Fasn, Pparg (PMID 30031040)
- Acsl1, Apobec1, Cd36, Ehhadh (PMID 21705711)
- Ppara (PMID 25689681)

Perfluorobutanesulfonic acid results in increased expression of protein:
- Cebpa, Fasn, Pparg (PMID 30031040)
- Lhb (PMID 27803384)

Perfluorobutanesulfonic acid results in increased phosphorylation of protein:
- Mapk1, Mapk3 (PMID 30031040)

Perfluorobutanesulfonic acid results in decreased expression of mRNA:
- Apoa5 (PMID 21705711)

Perfluorobutanesulfonic acid results in increased activity of protein:
- Nfe2l2 (PMID 30114225)

Perfluorobutanesulfonic acid results in decreased activity of protein:
- Stat5b (PMID 30114225)

Interactions in context:
- [perfluorooctanoic acid co-treated with perfluorooctane sulfonic acid co-treated with ammonium 2,3,3,3-tetrafluoro-2-(heptafluoropropoxy)-propanoate co-treated with perfluorobutanesulfonic acid] results in increased expression of COL1A1 mRNA (PMID 39141488)
- [perfluorooctanoic acid co-treated with perfluorooctane sulfonic acid co-treated with ammonium 2,3,3,3-tetrafluoro-2-(heptafluoropropoxy)-propanoate co-treated with perfluorobutanesulfonic acid] results in increased expression of COL4A1 mRNA (PMID 39141488)
- [perfluorooctanoic acid co-treated with perfluorooctane sulfonic acid co-treated with ammonium 2,3,3,3-tetrafluoro-2-(heptafluoropropoxy)-propanoate co-treated with perfluorobutanesulfonic acid] results in increased expression of CTGF mRNA (PMID 39141488)
- [perfluorooctanoic acid co-treated with perfluorooctane sulfonic acid co-treated with ammonium 2,3,3,3-tetrafluoro-2-(heptafluoropropoxy)-propanoate co-treated with perfluorobutanesulfonic acid] results in increased expression of CTGF protein (PMID 39141488)
- [perfluorooctanoic acid co-treated with perfluorooctane sulfonic acid co-treated with ammonium 2,3,3,3-tetrafluoro-2-(heptafluoropropoxy)-propanoate co-treated with perfluorobutanesulfonic acid] results in increased expression of CYP11A1 mRNA (PMID 39141488)
- [perfluorooctanoic acid co-treated with perfluorooctane sulfonic acid co-treated with ammonium 2,3,3,3-tetrafluoro-2-(heptafluoropropoxy)-propanoate co-treated with perfluorobutanesulfonic acid] results in increased expression of CYP17A1 mRNA (PMID 39141488)
- [perfluorooctanoic acid co-treated with perfluorooctane sulfonic acid co-treated with ammonium 2,3,3,3-tetrafluoro-2-(heptafluoropropoxy)-propanoate co-treated with perfluorobutanesulfonic acid] results in increased expression of CYP17A1 protein (PMID 39141488)
- [perfluorooctanoic acid co-treated with perfluorooctane sulfonic acid co-treated with ammonium 2,3,3,3-tetrafluoro-2-(heptafluoropropoxy)-propanoate co-treated with perfluorobutanesulfonic acid] results in increased expression of CYP19A1 mRNA (PMID 39141488)
- [perfluorooctanoic acid co-treated with perfluorooctane sulfonic acid co-treated with ammonium 2,3,3,3-tetrafluoro-2-(heptafluoropropoxy)-propanoate co-treated with perfluorobutanesulfonic acid] results in increased expression of CYP19A1 protein (PMID 39141488)
- [perfluorooctanoic acid co-treated with perfluorooctane sulfonic acid co-treated with ammonium 2,3,3,3-tetrafluoro-2-(heptafluoropropoxy)-propanoate co-treated with perfluorobutanesulfonic acid] results in increased expression of CYR61 mRNA (PMID 39141488)
- [perfluorooctanoic acid co-treated with perfluorooctane sulfonic acid co-treated with ammonium 2,3,3,3-tetrafluoro-2-(heptafluoropropoxy)-propanoate co-treated with perfluorobutanesulfonic acid] results in increased expression of HMGCR mRNA (PMID 39141488)
- [perfluorooctanoic acid co-treated with perfluorooctane sulfonic acid co-treated with ammonium 2,3,3,3-tetrafluoro-2-(heptafluoropropoxy)-propanoate co-treated with perfluorobutanesulfonic acid] results in increased expression of HSD17B1 mRNA (PMID 39141488)
- [perfluorooctanoic acid co-treated with perfluorooctane sulfonic acid co-treated with ammonium 2,3,3,3-tetrafluoro-2-(heptafluoropropoxy)-propanoate co-treated with perfluorobutanesulfonic acid] results in increased expression of HSD3B1 mRNA (PMID 39141488)
- [perfluorooctanoic acid co-treated with perfluorooctane sulfonic acid co-treated with ammonium 2,3,3,3-tetrafluoro-2-(heptafluoropropoxy)-propanoate co-treated with perfluorobutanesulfonic acid] results in decreased phosphorylation of LATS1 protein (PMID 39141488)
- [perfluorooctanoic acid co-treated with perfluorooctane sulfonic acid co-treated with ammonium 2,3,3,3-tetrafluoro-2-(heptafluoropropoxy)-propanoate co-treated with perfluorobutanesulfonic acid] results in increased expression of LATS1 mRNA (PMID 39141488)
- [perfluorooctanoic acid co-treated with perfluorooctane sulfonic acid co-treated with ammonium 2,3,3,3-tetrafluoro-2-(heptafluoropropoxy)-propanoate co-treated with perfluorobutanesulfonic acid] results in increased expression of LATS1 protein (PMID 39141488)
- [perfluorooctanoic acid co-treated with perfluorooctane sulfonic acid co-treated with ammonium 2,3,3,3-tetrafluoro-2-(heptafluoropropoxy)-propanoate co-treated with perfluorobutanesulfonic acid] results in increased expression of LATS2 mRNA (PMID 39141488)
- [perfluorooctanoic acid co-treated with perfluorooctane sulfonic acid co-treated with ammonium 2,3,3,3-tetrafluoro-2-(heptafluoropropoxy)-propanoate co-treated with perfluorobutanesulfonic acid] results in decreased secretion of LHB protein (PMID 39141488)
- [perfluorooctanoic acid co-treated with perfluorooctane sulfonic acid co-treated with ammonium 2,3,3,3-tetrafluoro-2-(heptafluoropropoxy)-propanoate co-treated with perfluorobutanesulfonic acid] results in increased secretion of LHB protein (PMID 39141488)
- [perfluorooctanoic acid co-treated with perfluorooctane sulfonic acid co-treated with ammonium 2,3,3,3-tetrafluoro-2-(heptafluoropropoxy)-propanoate co-treated with perfluorobutanesulfonic acid] results in increased expression of SCARB1 mRNA (PMID 39141488)
- [perfluorooctanoic acid co-treated with perfluorooctane sulfonic acid co-treated with ammonium 2,3,3,3-tetrafluoro-2-(heptafluoropropoxy)-propanoate co-treated with perfluorobutanesulfonic acid] results in increased expression of SREBF1 mRNA (PMID 39141488)
- [perfluorooctanoic acid co-treated with perfluorooctane sulfonic acid co-treated with ammonium 2,3,3,3-tetrafluoro-2-(heptafluoropropoxy)-propanoate co-treated with perfluorobutanesulfonic acid] results in increased expression of YAP1 mRNA (PMID 39141488)
- [perfluorooctanoic acid co-treated with perfluorooctane sulfonic acid co-treated with ammonium 2,3,3,3-tetrafluoro-2-(heptafluoropropoxy)-propanoate co-treated with perfluorobutanesulfonic acid] results in increased expression of YAP1 protein (PMID 39141488)

Effects on cell and tissue processes:
- perfluorobutanesulfonic acid results in decreased developmental growth (PMID 27803384)
- perfluorobutanesulfonic acid promotes the reaction [Rosiglitazone promotes the reaction [[1-Methyl-3-isobutylxanthine co-treated with INS1 protein co-treated with Dexamethasone] results in increased fat cell differentiation]], in 3T3-L1 Cells (PMID 34800597)
- perfluorobutanesulfonic acid results in decreased female gonad development, in Ovary (PMID 27803384)
- [[perfluorooctanoic acid co-treated with perfluorooctane sulfonic acid co-treated with ammonium 2,3,3,3-tetrafluoro-2-(heptafluoropropoxy)-propanoate co-treated with perfluorobutanesulfonic acid] results in decreased luteinizing hormone secretion] which results in decreased secretion of LHB protein, in Serum (PMID 39141488)
- perfluorobutanesulfonic acid results in decreased ovarian follicle development, in Ovarian Follicle (PMID 27803384)
- perfluorobutanesulfonic acid promotes the reaction [[1-Methyl-3-isobutylxanthine co-treated with Dexamethasone co-treated with INS protein] results in increased positive regulation of fat cell differentiation], in 3T3-L1 Cells (PMID 30031040)
- perfluorobutanesulfonic acid results in increased positive regulation of sequestering of triglyceride, in 3T3-L1 Cells (PMID 30031040)
- U 0126 inhibits the reaction [perfluorobutanesulfonic acid results in increased positive regulation of sequestering of triglyceride], in 3T3-L1 Cells (PMID 30031040)
- [[perfluorooctanoic acid co-treated with perfluorooctane sulfonic acid co-treated with ammonium 2,3,3,3-tetrafluoro-2-(heptafluoropropoxy)-propanoate co-treated with perfluorobutanesulfonic acid] results in increased positive regulation of tumor necrosis factor production] which results in increased secretion of LHB protein, in Serum (PMID 39141488)
- [perfluorooctanoic acid co-treated with perfluorooctane sulfonic acid co-treated with ammonium 2,3,3,3-tetrafluoro-2-(heptafluoropropoxy)-propanoate co-treated with perfluorobutanesulfonic acid] results in decreased primary ovarian follicle growth, in Ovarian Follicle (PMID 39141488)
- [perfluorooctanoic acid co-treated with perfluorooctane sulfonic acid co-treated with ammonium 2,3,3,3-tetrafluoro-2-(heptafluoropropoxy)-propanoate co-treated with perfluorobutanesulfonic acid] results in decreased proestrus, in Vagina (PMID 39141488)
- perfluorobutanesulfonic acid affects regulation of estrogen biosynthetic process, in Serum (PMID 27803384)
- perfluorobutanesulfonic acid affects regulation of progesterone biosynthetic process, in Serum (PMID 27803384)
- perfluorobutanesulfonic acid affects regulation of thyroid hormone generation, in Serum (PMID 27803384)
- perfluorobutanesulfonic acid results in decreased uterus development, in Uterus (PMID 27803384)
